Vehicle Emissions (part 1 of 3)
Rattus norvegicus, Comparative Toxicogenomics Database, MeSH D001335

Vehicle Emissions results in decreased expression of mRNA:
- Adissp, Alas2, Alg3, Alox15, Anpep, Aplnr, Arhgap1, Arhgef15, Atp6v0e2, Bcl9, Camk1d, Cavin3, Ccdc85a, Cdk11b, Cfap300, Cmtm8, Cntnap2, Cpne2, Dad1, Defa7, Dnajc14, Dpagt1, Ebp, Eeig1, Entrep3, Esco2, Etv1, Fam124a, Fam168a, Foxp1, Fscn1, Fth1, Ftl1l5, Fxyd1, Garem1, Gata3, Glrx, Gramd1b, Gtpbp1, H4c14, Hba-a1, Hcfc1r1, Hmgb2, Irs1, Jagn1, Kctd2, Lmo3, Mcpt4l1, Mef2d, Mettl1, Mir124-2, Mir32, Mpv17l, Mras, Mrpl34, Myadm, Myct1, Ndufa3, Ndufb4l3, Oas1k, Or1j16, Or9e1, P3h2, Pdlim7, Phf8, Pigs, Pla2g4c, Prelp, Prr13, Prr14, Prtfdc1, Ptms, Ptp4a1l1, Rab11b, Rpl10a, Rpl29l2, Rpl34l1, Rps15al2, S100a11, Serping1, Sf3a2, Shisa5, Slc26a10, Slc29a3, Slc38a6, Slc4a1, Slco2a1, Slco3a1, Smad5, Smndc1, Susd2, Tatdn3, Tfap4, Tox, Tp53inp2, Tcrg, Trmt112, Vamp2, Vof16, Zcchc7, Zfp11, Zfp36, Zfp64, Zfp958, Zmynd19, Zswim1 (PMID 30583160)
- Aga, Arpc1b, Atf5, Bmal1, Btg2, C1qc, Ccdc80, Ccn2, Ccnd1, Cdkn1a, Ces1d, Col1a1, Col1a2, Comt, Cp, Csrp2, Dapk3, Dynll1, Ecm1, Egfr, Eloc, Fcgr2a, Fgfr1, Fmod, Fstl1, G0s2, Gadd45g, Gnb2, Gng3, Grb2, Hexa, Hspb3, Hyal3, Id3, Igfbp7, Jund, Mfap4, Mgp, Mrpl23, Npdc1, Nutf2, P4ha1, Pdrg1, Pgm1, Por, Ppp1r14a, Ppp1r15a, Ppt1, Ptgis, Rarres2, S100a4, Selenow, Serpinf1, Sfrp2, Slc27a5, Slc29a1, Sod3, St3gal5, Stip1, Tagln2, Tgfb3, Tgfbi, Thbd, Thbs4, Tubb5, Tubg1, Vcan (PMID 19165385)
- Bcl2, Pon1 (PMID 32572764)
- Cyp11a1, Lhcgr (PMID 23257834)
- Gstm1, Gstp1 (PMID 23905969)
- Hsd17b12, Star (PMID 19100318)
- Mir124-3, Mir143 (PMID 26419227)
- Nfe2l2, Sod2 (PMID 33275451)
- Cacna1c (PMID 23415681)
- Cx3cr1 (PMID 27777102)
- Nos3 (PMID 23897985)
- Tac1 (PMID 15916011)

Vehicle Emissions results in increased expression of mRNA:
- Acsf3, Ap3s2, Asah1, Card9, Ccdc188, Cntnap5c, Cyp8b1, Dnajc2, Elobl7, Etfrf1, Fez2, Fgf1, Fkbp2, Foxd2, Klhdc4, Klrg1, Krtap4-3, Ndufa7, Olr673, Or51q1, P2rx4, P2rx7, Pbld1, Pheta1, Polr2f, Rps18l2, Sdc4, Slc25a25, Spin4, Tceal6, Tcf24, Tmed2l1, Tmem14c, Tmem161b, Uqcr10-ps1, Urm1, Zp2 (PMID 30583160)
- Adm, Atf3, Azi2, Bag3, Cdkn1a, Clu, Ddit3, Dnajb1, Fosl1, Gsta3, Hbegf, Hspa1a, Hspa1b, Hspb1, Hsph1, Ifrd1, Il1rl1, Il7, Klf4, Klf6, Myc, Mylip, Nqo1, Nr4a3, Osgin1, Plaur, Pvr, Rrad, Runx1, Serpinb2, Srxn1, Tnfrsf12a, Trib3, Vegfa (PMID 19465080)
- Aifm1, Bad, Bbc3, Bcl2, Bcl2l1, Bcl2l2, Bid, Casp3, Ccl5, Csf2, Fos, Hif1a, Hmox2, Il12a, Il12b, Jun, Mapk10, Mapk8, Mapk9, Mt3, Parp1, Prdx2, Sod1, Sod3, Top2a, Tp53, Vcam1 (PMID 24216475)
- Ager, Edn1, Ednra, F3, Mmp2, Nos3, Olr1, Plat, Serpine1, Thbd, Timp2, Vwf (PMID 20980218)
- Adam3, Atp2a2, Bhlhe41, Ciita, Dbp, Nr1d2, Rbm3, Slc22a8, Slc26a1 (PMID 19165385)
- Acta2, Gsr, Ifng, Igf1r, Nlrp3, S100a4, Tlr4 (PMID 33275451)
- Ahr, Arnt, Cyp1a2, Cyp2e1, Gstm1, Gstm2, Gstp1 (PMID 22352393)
- Acadvl, Ehhadh, Nfkb1, Ppara, Rela (PMID 26419227)
- Ccl2, Cxcl2, Il1b, Il6 (PMID 15866772)
- Cx3cr1, Lpl, Lyz2, Trem2 (PMID 33222683)
- Ece1, Gsta1, Mt2, Sod2 (PMID 23897985)
- Hmox1, Icam1, Ldlr, Ptafr (PMID 16504425)
- Araf, Pcna (PMID 10850371)
- Ccl3, Tnf (PMID 21561831)
- Col1a1, Tgfb1 (PMID 12649123)
- Cyp11a1, Star (PMID 22712718)
- Bax (PMID 32572764)
- Ccn2 (PMID 23905969)
- Cyp1a1 (PMID 10753200)
- Cyp1b1 (PMID 11751436)
- Ercc1 (PMID 12937889)
- Fshr (PMID 19100318)
- Il4 (PMID 12097228)
- Nos2 (PMID 11943673)
- Ogg1 (PMID 10426809)
- Ptgs2 (PMID 17645304)
- Tacr1 (PMID 15916011)

Vehicle Emissions results in increased expression of protein:
- Ager, Anxa1, Anxa5, Bpifa1, C3, Cfh, Clca1, Defb4, F12, Fga, Hrg, Pigr, Prdx6, S100a8, S100a9, Sec14l3, Sftpa1, Ttr, Wfdc2 (PMID 17520064)
- Abcc1, Abcc2, Abcc4, Abcg2, Cybb, Gstp1, Slc2a1, Tnf (PMID 18474546)
- Cd40, Cd40lg, Icam1, Itgb3, Mmp9, Vcam1 (PMID 24192212)
- Aif1, Ccl3, Cx3cl1, Il1b (PMID 21561831)
- Hmox1, Ogg1 (PMID 27091075)
- Ifng, Il1a (PMID 33275451)
- Il2, Il6 (PMID 12676610)
- Pcna, Ptgs2 (PMID 17645304)
- Ahr (PMID 22352393)
- Cyp1b1 (PMID 21867498)
- Fabp3 (PMID 23415681)
- Lhb (PMID 23257834)
- Nfkb1 (PMID 26419227)
- Nos2 (PMID 11943673)
- Star (PMID 22712718)
- Tacr1 (PMID 13680092)
- Tgfb1 (PMID 23905969)

Vehicle Emissions analog results in increased expression of mRNA:
- Abcc4, Akr1b15, Bhlhe41, Cdkn1a, Creb3l1, Cyp1b1, Fosl1, Gck, Gclm, Gnat3, Gsr, Gstt1, Hspb8, Il1rl1, Kcna2, Lgals8, Map1a, Mest, Mt3, Ndrg1, Nol3, Nupr1, Osgin1, Pdzk1, Plaur, Ptgr1, Serpinb2, Slc39a1, Slc3a2, Timp3, Tmem33, Traf3ip2, Trim2, UGT1A6 (PMID 15541757)
- Gstp1, Hmox1, Hmox2, Pcna, Prdx1 (PMID 12011483)

Vehicle Emissions analog results in decreased expression of mRNA:
- Col14a1, Dhrs3, Filip1, Glul, Krt15, Lmcd1, Tgm2, Tpm1 (PMID 15541757)

Vehicle Emissions results in decreased expression of protein:
- Hif1a, Vegfa (PMID 23887904)
- Cyp17a1 (PMID 22712718)
- Fshb (PMID 19100318)
- Il10 (PMID 33275451)
- Pparg (PMID 24192212)
- Tac1 (PMID 13680092)
- Trem2 (PMID 33222683)

Vehicle Emissions results in increased secretion of protein:
- Ccl2, CXCL8 (PMID 21087909)
- Il6, Tnf (PMID 26419227)
- Vegfa (PMID 27091075)

Vehicle Emissions results in decreased activity of protein:
- Mme (PMID 13680092)
- Pon1 (PMID 32572764)
- Prkaca (PMID 24192212)

Vehicle Emissions analog results in increased expression of protein:
- Cdkn1a (PMID 25500124)
- Hmox1 (PMID 15541757)

Vehicle Emissions analog results in increased phosphorylation of protein:
- Chek2, Tp53 (PMID 25500124)

Vehicle Emissions affects the expression of mRNA:
- Ercc1 (PMID 12919963)
- Tacr1 (PMID 13680092)

Vehicle Emissions results in increased expression of:
- Il1a, Tnf (PMID 20478040)

Vehicle Emissions results in increased phosphorylation of protein:
- Mapk1, Mapk3 (PMID 17645304)

Vehicle Emissions affects the localization of protein:
- Ocln (PMID 21122029)
- Rela (PMID 17645304)

Vehicle Emissions analog results in decreased activity of protein:
- Tgm1, Tgm2 (PMID 15541757)

Vehicle Emissions analog results in increased activity of protein:
- Ahr (PMID 25500124)

Vehicle Emissions results in increased methylation of promoter:
- Cdkn2a (PMID 11872642)

Vehicle Emissions affects the expression of protein:
- Cyp11a1 (PMID 22712718)

Vehicle Emissions results in increased metabolism of protein:
- Edn1 (PMID 23897985)

Vehicle Emissions results in increased susceptibility to protein:
- Edn1 (PMID 19535675)

Vehicle Emissions analog results in increased expression of:
- Hmox1 (PMID 16180011)

Vehicle Emissions results in decreased secretion of protein:
- Ifng (PMID 12676610)

Vehicle Emissions affects the secretion of protein:
- Lhb (PMID 22712718)

Vehicle Emissions results in increased localization of protein:
- Rela (PMID 21087909)

Vehicle Emissions analog results in decreased expression of:
- Serpine1 (PMID 16180011)

Interactions in context:
- acetovanillone inhibits the reaction [Vehicle Emissions results in increased expression of and results in increased activity of ABCB1 protein] (PMID 18474546)
- Acetylcysteine inhibits the reaction [Vehicle Emissions results in increased expression of and results in increased activity of ABCB1 protein] (PMID 18474546)
- CAT protein inhibits the reaction [Vehicle Emissions results in increased expression of and results in increased activity of ABCB1 protein] (PMID 18474546)
- Cycloheximide inhibits the reaction [Vehicle Emissions results in increased expression of and results in increased activity of ABCB1 protein] (PMID 18474546)
- Cycloheximide inhibits the reaction [[Vehicle Emissions results in increased expression of and results in increased activity of ABCB1 protein] which results in increased uptake of (N-5-(4-nitrobenzofurazan-7-yl)lysyl(8))cyclosporine] (PMID 18474546)
- Dactinomycin inhibits the reaction [Vehicle Emissions results in increased expression of and results in increased activity of ABCB1 protein] (PMID 18474546)
- Dactinomycin inhibits the reaction [[Vehicle Emissions results in increased expression of and results in increased activity of ABCB1 protein] which results in increased uptake of (N-5-(4-nitrobenzofurazan-7-yl)lysyl(8))cyclosporine] (PMID 18474546)
- diphenyleneiodonium inhibits the reaction [Vehicle Emissions results in increased expression of and results in increased activity of ABCB1 protein] (PMID 18474546)
- pyrazolanthrone inhibits the reaction [Vehicle Emissions results in increased expression of and results in increased activity of ABCB1 protein] (PMID 18474546)
- TIMP3 protein inhibits the reaction [Vehicle Emissions results in increased expression of and results in increased activity of ABCB1 protein] (PMID 18474546)
- TNF protein affects the reaction [Vehicle Emissions results in increased expression of and results in increased activity of ABCB1 protein] (PMID 18474546)
- TNFRSF1A protein affects the reaction [Vehicle Emissions results in increased expression of and results in increased activity of ABCB1 protein] (PMID 18474546)
- Vehicle Emissions results in increased expression of and results in increased activity of ABCB1 protein (PMID 18474546)
- [Vehicle Emissions results in increased expression of and results in increased activity of ABCB1 protein] which results in increased uptake of (N-5-(4-nitrobenzofurazan-7-yl)lysyl(8))cyclosporine (PMID 18474546)
- [Vehicle Emissions results in increased abundance of Air Pollutants] which results in decreased expression of ACE mRNA (PMID 38466202)
- [Vehicle Emissions results in increased abundance of Particulate Matter] which results in decreased expression of ACTA2 protein (PMID 30692026)
- AGER mutant form inhibits the reaction [Vehicle Emissions results in increased localization of RELA protein] (PMID 21087909)
- AGER mutant form inhibits the reaction [Vehicle Emissions results in increased secretion of CCL2 protein] (PMID 21087909)
- AGER mutant form inhibits the reaction [Vehicle Emissions results in increased secretion of CXCL8 protein] (PMID 21087909)
- [Ozone co-treated with Vehicle Emissions] results in increased expression of AGER mRNA (PMID 20980218)
- [Vehicle Emissions results in increased abundance of Particulate Matter] which results in increased methylation of APC gene (PMID 26778509)
- [[Vehicle Emissions results in increased abundance of Air Pollutants] which results in increased abundance of Particulate Matter] which results in increased expression of AREG mRNA (PMID 35867597)
- Quercetin inhibits the reaction [[Vehicle Emissions results in increased abundance of Particulate Matter] which results in increased expression of ATG5 mRNA] (PMID 34751495)
- [Vehicle Emissions results in increased abundance of Particulate Matter] which results in increased expression of ATG5 mRNA (PMID 34751495)
- [Vehicle Emissions results in increased abundance of Air Pollutants] which results in decreased expression of BAD mRNA (PMID 38466202)
- Fenitrothion promotes the reaction [Vehicle Emissions results in increased expression of BAX mRNA] (PMID 32572764)
- Plant Preparations inhibits the reaction [Fenitrothion promotes the reaction [Vehicle Emissions results in increased expression of BAX mRNA]] (PMID 32572764)
- Plant Preparations inhibits the reaction [Vehicle Emissions promotes the reaction [Fenitrothion results in increased expression of BAX mRNA]] (PMID 32572764)
- Plant Preparations inhibits the reaction [Vehicle Emissions results in increased expression of BAX mRNA] (PMID 32572764)
- Vehicle Emissions promotes the reaction [Fenitrothion results in increased expression of BAX mRNA] (PMID 32572764)
- Fenitrothion promotes the reaction [Vehicle Emissions results in decreased expression of BCL2 mRNA] (PMID 32572764)
- Plant Preparations inhibits the reaction [Fenitrothion promotes the reaction [Vehicle Emissions results in decreased expression of BCL2 mRNA]] (PMID 32572764)
- Plant Preparations inhibits the reaction [Vehicle Emissions promotes the reaction [Fenitrothion results in decreased expression of BCL2 mRNA]] (PMID 32572764)
- Plant Preparations inhibits the reaction [Vehicle Emissions results in decreased expression of BCL2 mRNA] (PMID 32572764)
- Vehicle Emissions promotes the reaction [Fenitrothion results in decreased expression of BCL2 mRNA] (PMID 32572764)
- [Vehicle Emissions results in increased abundance of Air Pollutants] which results in increased expression of BCL2 mRNA (PMID 38466202)
- Quercetin inhibits the reaction [[Vehicle Emissions results in increased abundance of Particulate Matter] which results in increased expression of BECN1 mRNA] (PMID 34751495)
- [Vehicle Emissions results in increased abundance of Particulate Matter] which results in increased expression of BECN1 mRNA (PMID 34751495)
- Fenitrothion promotes the reaction [[Vehicle Emissions results in increased abundance of Particulate Matter] which results in increased expression of CASP3 mRNA] (PMID 33393722)
- Fenitrothion promotes the reaction [Vehicle Emissions results in increased expression of CASP3 mRNA] (PMID 32572764)
- Plant Preparations inhibits the reaction [Fenitrothion promotes the reaction [[Vehicle Emissions results in increased abundance of Particulate Matter] which results in increased expression of CASP3 mRNA]] (PMID 33393722)
- Plant Preparations inhibits the reaction [Fenitrothion promotes the reaction [Vehicle Emissions results in increased expression of CASP3 mRNA]] (PMID 32572764)
- Plant Preparations inhibits the reaction [Vehicle Emissions promotes the reaction [Fenitrothion results in increased expression of CASP3 mRNA]] (PMID 32572764)
- Plant Preparations inhibits the reaction [[Vehicle Emissions results in increased abundance of Particulate Matter] promotes the reaction [Fenitrothion results in increased expression of CASP3 mRNA]] (PMID 33393722)
- Plant Preparations inhibits the reaction [[Vehicle Emissions results in increased abundance of Particulate Matter] which results in increased expression of CASP3 mRNA] (PMID 33393722)
- Plant Preparations inhibits the reaction [Vehicle Emissions results in increased expression of CASP3 mRNA] (PMID 32572764)
- Vehicle Emissions promotes the reaction [Fenitrothion results in increased expression of CASP3 mRNA] (PMID 32572764)
- [Vehicle Emissions results in increased abundance of Particulate Matter] promotes the reaction [Fenitrothion results in increased expression of CASP3 mRNA] (PMID 33393722)
- [Vehicle Emissions results in increased abundance of Particulate Matter] which results in increased expression of CASP3 mRNA (PMID 33393722)
- Fenitrothion promotes the reaction [[Vehicle Emissions results in increased abundance of Particulate Matter] which results in increased expression of CASP9 mRNA] (PMID 33393722)
- Plant Preparations inhibits the reaction [Fenitrothion promotes the reaction [[Vehicle Emissions results in increased abundance of Particulate Matter] which results in increased expression of CASP9 mRNA]] (PMID 33393722)
- Plant Preparations inhibits the reaction [[Vehicle Emissions results in increased abundance of Particulate Matter] promotes the reaction [Fenitrothion results in increased expression of CASP9 mRNA]] (PMID 33393722)
- Plant Preparations inhibits the reaction [[Vehicle Emissions results in increased abundance of Particulate Matter] which results in increased expression of CASP9 mRNA] (PMID 33393722)
- [Vehicle Emissions results in increased abundance of Particulate Matter] promotes the reaction [Fenitrothion results in increased expression of CASP9 mRNA] (PMID 33393722)
- [Vehicle Emissions results in increased abundance of Particulate Matter] which results in increased expression of CASP9 mRNA (PMID 33393722)
- Fenitrothion promotes the reaction [[Vehicle Emissions results in increased abundance of Particulate Matter] which results in decreased activity of CAT protein] (PMID 33393722)
- Plant Preparations inhibits the reaction [Fenitrothion promotes the reaction [[Vehicle Emissions results in increased abundance of Particulate Matter] which results in decreased activity of CAT protein]] (PMID 33393722)
- Plant Preparations inhibits the reaction [Vehicle Emissions promotes the reaction [Fenitrothion results in decreased activity of CAT protein]] (PMID 32572764)
- Plant Preparations inhibits the reaction [[Vehicle Emissions results in increased abundance of Particulate Matter] promotes the reaction [Fenitrothion results in decreased activity of CAT protein]] (PMID 33393722)
- Plant Preparations inhibits the reaction [[Vehicle Emissions results in increased abundance of Particulate Matter] which results in decreased activity of CAT protein] (PMID 33393722)
- Quercetin inhibits the reaction [[Vehicle Emissions results in increased abundance of Particulate Matter] which results in decreased activity of CAT protein] (PMID 34751495)
- Vehicle Emissions promotes the reaction [Fenitrothion results in decreased activity of CAT protein] (PMID 32572764)
- [Vehicle Emissions results in increased abundance of Air Pollutants] which results in increased expression of CAT mRNA (PMID 38466202)
- [Vehicle Emissions results in increased abundance of Particulate Matter] promotes the reaction [Fenitrothion results in decreased activity of CAT protein] (PMID 33393722)
- [Vehicle Emissions results in increased abundance of Particulate Matter] which results in decreased activity of CAT protein (PMID 33393722, 34751495)
- Vehicle Emissions results in increased expression of and results in increased secretion of CCL2 protein (PMID 23897985)
- Vehicle Emissions results in increased expression of and results in increased secretion of CCL3 protein (PMID 23897985)
- 2-chloro-5-nitrobenzanilide promotes the reaction [Vehicle Emissions results in increased expression of CD40 protein] (PMID 24192212)
- hydroxysafflor yellow A inhibits the reaction [2-chloro-5-nitrobenzanilide promotes the reaction [Vehicle Emissions results in increased expression of CD40 protein]] (PMID 24192212)
- hydroxysafflor yellow A inhibits the reaction [Vehicle Emissions results in increased expression of CD40 protein] (PMID 24192212)
- 2-chloro-5-nitrobenzanilide promotes the reaction [Vehicle Emissions results in increased expression of CD40LG protein] (PMID 24192212)
- hydroxysafflor yellow A inhibits the reaction [2-chloro-5-nitrobenzanilide promotes the reaction [Vehicle Emissions results in increased expression of CD40LG protein]] (PMID 24192212)
- hydroxysafflor yellow A inhibits the reaction [Vehicle Emissions results in increased expression of CD40LG protein] (PMID 24192212)
- Fenitrothion promotes the reaction [[Vehicle Emissions results in increased abundance of Particulate Matter] which results in increased expression of CDKN1A mRNA] (PMID 33393722)
- Plant Preparations inhibits the reaction [Fenitrothion promotes the reaction [[Vehicle Emissions results in increased abundance of Particulate Matter] which results in increased expression of CDKN1A mRNA]] (PMID 33393722)
- Plant Preparations inhibits the reaction [[Vehicle Emissions results in increased abundance of Particulate Matter] promotes the reaction [Fenitrothion results in increased expression of CDKN1A mRNA]] (PMID 33393722)
- Plant Preparations inhibits the reaction [[Vehicle Emissions results in increased abundance of Particulate Matter] which results in increased expression of CDKN1A mRNA] (PMID 33393722)
- [Vehicle Emissions results in increased abundance of Particulate Matter] promotes the reaction [Fenitrothion results in increased expression of CDKN1A mRNA] (PMID 33393722)
- [Vehicle Emissions results in increased abundance of Particulate Matter] which results in increased expression of CDKN1A mRNA (PMID 33393722)
- [Vehicle Emissions results in increased abundance of Nitrogen Dioxide] which results in increased methylation of CDKN2A gene (PMID 26778509)
- [Vehicle Emissions results in increased abundance of Particulate Matter] which results in increased methylation of CDKN2A gene (PMID 26778509)
- CX3CL1 inhibits the reaction [Vehicle Emissions results in increased abundance of Hydrogen Peroxide] (PMID 21561831)
- [[Vehicle Emissions results in increased abundance of Air Pollutants] which results in increased abundance of Particulate Matter] which results in increased expression of CXCL1 mRNA (PMID 35867597)
- [[Vehicle Emissions results in increased abundance of Air Pollutants] which results in increased abundance of Particulate Matter] which results in increased expression of CXCL1 protein (PMID 35867597)
- Vehicle Emissions results in increased expression of and results in increased secretion of CXCL1 protein (PMID 23897985)
- [[Vehicle Emissions results in increased abundance of Air Pollutants] which results in increased abundance of Particulate Matter] which results in increased expression of CXCL2 mRNA (PMID 35867597)
- [Vehicle Emissions results in increased abundance of Particulate Matter] which results in increased expression of CXCL8 protein (PMID 30692026)
- diphenyldiselenide inhibits the reaction [[Vehicle Emissions results in increased abundance of Particulate Matter] which results in increased expression of CXCR2 mRNA] (PMID 36174737)
- [Vehicle Emissions results in increased abundance of Particulate Matter] which results in increased expression of CXCR2 mRNA (PMID 36174737)
- 2-methyl-2H-pyrazole-3-carboxylic acid (2-methyl-4-o-tolylazophenyl)amide inhibits the reaction [Vehicle Emissions results in increased expression of CYP1B1 protein] (PMID 21867498)
- Cycloheximide inhibits the reaction [Vehicle Emissions results in increased expression of CYP1B1 protein] (PMID 21867498)
- Dactinomycin inhibits the reaction [Vehicle Emissions results in increased expression of CYP1B1 protein] (PMID 21867498)
- [Ozone co-treated with Vehicle Emissions] results in increased expression of EDNRB mRNA (PMID 20980218)
- diphenyldiselenide inhibits the reaction [[Vehicle Emissions results in increased abundance of Particulate Matter] which results in increased expression of ENO2 mRNA] (PMID 36174737)
- [Vehicle Emissions results in increased abundance of Particulate Matter] which results in increased expression of ENO2 mRNA (PMID 36174737)
- [Ozone co-treated with Vehicle Emissions] results in increased expression of F3 mRNA (PMID 20980218)
- [[Vehicle Emissions results in increased abundance of Air Pollutants] which results in increased abundance of Particulate Matter] which results in increased expression of FKBP5 mRNA (PMID 35867597)
- diphenyldiselenide inhibits the reaction [[Vehicle Emissions results in increased abundance of Particulate Matter] which results in increased expression of GFAP mRNA] (PMID 36174737)
- [Vehicle Emissions results in increased abundance of Particulate Matter] which results in increased expression of GFAP mRNA (PMID 36174737)
- Fenitrothion promotes the reaction [[Vehicle Emissions results in increased abundance of Particulate Matter] which results in increased activity of GSR protein] (PMID 33393722)
- Plant Preparations inhibits the reaction [Fenitrothion promotes the reaction [[Vehicle Emissions results in increased abundance of Particulate Matter] which results in increased activity of GSR protein]] (PMID 33393722)
- Plant Preparations inhibits the reaction [[Vehicle Emissions results in increased abundance of Particulate Matter] promotes the reaction [Fenitrothion results in increased activity of GSR protein]] (PMID 33393722)
- Plant Preparations inhibits the reaction [[Vehicle Emissions results in increased abundance of Particulate Matter] which results in increased activity of GSR protein] (PMID 33393722)
- [Vehicle Emissions results in increased abundance of Particulate Matter] promotes the reaction [Fenitrothion results in increased activity of GSR protein] (PMID 33393722)
- [Vehicle Emissions results in increased abundance of Particulate Matter] which results in increased activity of GSR protein (PMID 33393722)
- [Ozone co-treated with Vehicle Emissions] results in increased expression of HMGB1 mRNA (PMID 20980218)
- Acetylcysteine inhibits the reaction [Vehicle Emissions analog results in increased expression of HMOX1 mRNA] (PMID 12699905)
- Acetylcysteine inhibits the reaction [Vehicle Emissions analog results in increased expression of HMOX1 protein] (PMID 15541757)
- diphenyldiselenide promotes the reaction [[Vehicle Emissions results in increased abundance of Particulate Matter] which results in increased expression of HMOX1 mRNA] (PMID 36174737)
